Organism: Escherichia coli O81 (strain ED1a)

Sub-pathway: (R)-pantoate from 3-methyl-2-oxobutanoate
Step 1 of 2: 3-methyl-2-oxobutanoate hydroxymethyltransferase, gene panB (ECED1_0139), UniProt B7MNZ6, EC 2.1.2.11
  (6R)-5,10-methylene-5,6,7,8-tetrahydrofolate + 3-methyl-2-oxobutanoate + H2O = 2-dehydropantoate + (6S)-5,6,7,8-tetrahydrofolate [RHEA:11824]
  Cofactors: Mg(2+)
  Location: Cytoplasm
  Evidence for the pathway: by sequence model

Sub-pathway: beta-alanine from L-aspartate
Step 1 of 1: Aspartate 1-decarboxylase, gene panD (ECED1_0136), UniProt B7MNZ3, EC 4.1.1.11
  L-aspartate + H(+) = beta-alanine + CO2 [RHEA:19497]
  Cofactors: pyruvate
  Location: Cytoplasm
  Evidence for the pathway: by sequence model

Sub-pathway: (R)-pantothenate from (R)-pantoate and beta-alanine
Step 1 of 1: Pantothenate synthetase, gene panC (ECED1_0138), UniProt B7MNZ5, EC 6.3.2.1
  (R)-pantoate + beta-alanine + ATP = (R)-pantothenate + AMP + diphosphate + H(+) [RHEA:10912]
  Location: Cytoplasm
  Function: Catalyzes the condensation of pantoate with beta-alanine in an ATP-dependent reaction via a pantoyl-adenylate intermediate.
  Evidence for the pathway: by sequence model

Pathway: (R)-pantothenate biosynthesis (cofactor biosynthesis) in Escherichia coli O81 (strain ED1a).
